# Talipexole
KEGG drug group DG01326

[Class]
- Neuropsychiatric agent
- DG01472  Dopamine agonist
- DG01468  Dopamine D2-receptor agonist

[Members]
- D08558  Talipexole (INN)
- D01505  Talipexole hydrochloride (JAN)
